# CD320 antigen (gene CD320, UniProt Q9NPF0, HMDBP10792, locus 19p13.3-p13.2); also called 8D6 antigen, CD320 antigen, FDC-SM-8D6, FDC-signaling molecule 8D6, TCblR, Transcobalamin receptor

Organism: Homo sapiens
Location: Membrane; Single-pass type I membrane protein (Potential)
General function: Involved in growth factor activity
Specific function: Germinal center-B (GC-B) cells differentiate into memory B-cells and plasma cells (PC) through interaction with T-cells and follicular dendritic cells (FDC). CD320 augments the proliferation of PC precursors generated by IL-10. Receptor for the cellular uptake of transcobalamin bound cobalamin
Domains: Ldl_recept_a (PF00057)

## Associated metabolites
Cobalamin

## References
PMID 14702039, PMID 15489334, PMID 11230166, PMID 12975309, PMID 15340161, PMID 15057824, PMID 10727470, PMID 11418631, PMID 18779389